Type: protein
Organism: Homo sapiens

Targets:
- [this protein] up-regulates the activity of GNA14 by binding. PMID 31160049
- [this protein] up-regulates the activity of GNAI1 by binding. PMID 31160049
- [this protein] up-regulates the activity of GNAI3 by binding. PMID 31160049
- [this protein] up-regulates the activity of GNAL by binding. PMID 31160049
- [this protein] up-regulates the activity of GNAO1 by binding. PMID 31160049
- [this protein] up-regulates the activity of GNAQ by binding. PMID 31160049
- [this protein] up-regulates the activity of GNAS by binding. PMID 31160049
- [this protein] up-regulates the activity of GNAZ by binding. PMID 31160049

Regulator: UTS2R
Identifier: Q9UKP6
Protein name: Urotensin-2 receptor